Caption: Genetic regulation of HSC (hematopoietic stem cell) dynamics. Hematopoietic stem cells give rise to all the differentiated cell types in the blood. Key signaling pathways regulating the proliferation, differentiation, and self-renewal of HSCs are shown. Upregulation of Wnt signaling generally increases HSC and progenitor proliferation as well as increasing HSC survival and number during embryonic development. Notch signaling maintains the multipotency of the lymphoid and myeloid progenitors. Hedgehog and TGF-β increase LSK HSCs. Increased JAK/STAT, on the other hand, decreases the number of LSK HSCs, decreases repopulation capacity, and increases proliferation. Downregulation of the MAPK pathway causes HSC attrition, with bone marrow aplasia, anemia, leukopenia, and inhibited differentiation. Inhibition of MAPK signaling is reported to promote self-renewal as well.
Paper: The Act of Controlling Adult Stem Cell Dynamics: Insights from Animal Models. Meera Krishnan, et al. Biomolecules. 2021 May;11(5):667. PMC8144950, F3
Pathway figure: Act of Controlling Adult Stem Cell Dynamics: Insights from Animal Models
